LPS lipid A biosynthesis in Neisseria gonorrhoeae (strain NCCP11945)

Class: Bacterial outer membrane biogenesis

Member: UDP-3-O-acylglucosamine N-acyltransferase, gene lpxD (NGK_2471), UniProt B4RR13, EC 2.3.1.191
  a UDP-3-O-[(3R)-3-hydroxyacyl]-alpha-D-glucosamine + a (3R)-hydroxyacyl-[ACP] = a UDP-2-N,3-O-bis[(3R)-3-hydroxyacyl]-alpha-D-glucosamine + holo-[ACP] + H(+) [RHEA:53836]
  Evidence for the pathway: by sequence model
